Superoxide Radicals Degradation (PW002053)

Organism: Escherichia coli K-12 MG1655
Source: ECMDB

Proteins:
Adenine deaminase (ade, b3665, P31441); Superoxide dismutase [Cu-Zn] (sodC, b1646, P0AGD1); Superoxide dismutase [Fe] (sodB, b1656, P0AGD3); Superoxide dismutase [Mn] (sodA, b3908, P00448)

Metabolites:
Hydrogen ion; Hydrogen peroxide; Oxygen; Superoxide anion; Water

Reactions of these enzymes among the pathway's metabolites:
1. 2 Hydrogen peroxide => 2 Water + Oxygen; enzyme: Adenine deaminase (ade)